microRNA: hsa-miR-224-3p
Species: Homo sapiens
Database: DIANA-TarBase

Experimentally supported targets (35):
- ABI2 (abl interactor 2)
- ACTR1A (actin related protein 1A)
- AMBP (alpha-1-microglobulin/bikunin precursor)
- ARHGAP5 (Rho GTPase activating protein 5)
- ARHGEF12 (Rho guanine nucleotide exchange factor 12)
- ATXN1L (ataxin 1 like)
- C1orf198 (chromosome 1 open reading frame 198)
- CAND1 (cullin associated and neddylation dissociated 1)
- CMPK1 (cytidine/uridine monophosphate kinase 1)
- CNOT8 (CCR4-NOT transcription complex subunit 8)
- CREBRF (CREB3 regulatory factor)
- FOSB (FosB proto-oncogene, AP-1 transcription factor subunit)
- FUCA2 (alpha-L-fucosidase 2)
- FUS (FUS DNA/RNA binding protein)
- GNL3 (G protein nucleolar 3)
- IMPG2 (interphotoreceptor matrix proteoglycan 2)
- KMT2D (lysine methyltransferase 2D)
- LPGAT1 (lysophosphatidylglycerol acyltransferase 1)
- LRIG3 (leucine rich repeats and immunoglobulin like domains 3)
- MAP1B (microtubule associated protein 1B)
- MAT2B (methionine adenosyltransferase 2 non-catalytic beta subunit)
- MDM2 (MDM2 proto-oncogene)
- MKLN1 (muskelin 1)
- OTUD4 (OTU deubiquitinase 4)
- SLC23A2 (solute carrier family 23 member 2)
- SSBP4 (single stranded DNA binding protein 4)
- STRN (striatin)
- SUCO (SUN domain containing ossification factor)
- TFPI2 (tissue factor pathway inhibitor 2)
- THUMPD1 (THUMP domain 1 NAT10 acetyltransferase adaptor)
- TMEM182 (transmembrane protein 182)
- TNRC6B (trinucleotide repeat containing adaptor 6B)
- UBE2Z (ubiquitin conjugating enzyme E2 Z)
- USP40 (ubiquitin specific peptidase 40)
- VAPA (VAMP associated protein A)
